MNXR169787: jasmonoyl-L-amino acid hydrolase

Reaction: L-isoleucine-(+)-12-hydroxy-7-isojasmonate + H2O = L-isoleucine + tuberonate
Mass and charge balanced.
EC numbers: 3.5.1.127 (jasmonoyl-L-amino acid hydrolase)

The same reaction in each source database:
- MetaCyc RXN-18481: (+)-7-epi-12-hydroxyjasmonoyl-L-isoleucine + H2O => cis-tuberonic acid + L-isoleucine
- Rhea 52036: L-isoleucine-(+)-12-hydroxy-7-isojasmonate + H2O = tuberonate + L-isoleucine
- ModelSEED rxn44634: H2O + (3R, 7S)-12-OH-JA-Ile = L-Isoleucine + Z-12-hydroxyjasmonate
